# Hibiscoquinone A
KEGG compound C10352

[Properties]
* Formula: C15H14O4
* Exact mass: 258.0892
* Mol weight: 258.27

[Cross-references]
* CAS: 74635-96-4
* PubChem: 12538
* ChEBI: 5715
* KNApSAcK: C00002827
* J-GLOBAL: J10.806E
